A drug

## Properties
Component: Clotrimazole, (Betamethasone dipropionate | Betamethasone)

## Efficacy
Antifungal

## Diseases
Tinea pedis; Tinea cruris; Tinea corporis

This drug is Clotrimazole and betamethasone.
KEGG drug D10300
Also called: Lotrisone (TN)

## Products
CLOTRIMAZOLE AND BETAMETHASONE DIPROPIONATE (A-S Medication Solutions), CLOTRIMAZOLE AND BETAMETHASONE DIPROPIONATE (A-S Medication Solutions), CLOTRIMAZOLE AND BETAMETHASONE DIPROPIONATE (A-S Medication Solutions), CLOTRIMAZOLE AND BETAMETHASONE DIPROPIONATE (A-S Medication Solutions), CLOTRIMAZOLE AND BETAMETHASONE DIPROPIONATE (Actavis Pharma), CLOTRIMAZOLE AND BETAMETHASONE DIPROPIONATE (Advanced Rx Pharmacy of Tennessee), CLOTRIMAZOLE AND BETAMETHASONE DIPROPIONATE (Bryant Ranch Prepack), CLOTRIMAZOLE AND BETAMETHASONE DIPROPIONATE (Direct Rx), CLOTRIMAZOLE AND BETAMETHASONE DIPROPIONATE (E. Fougera & Co. a division of Fougera Pharmaceuticals), CLOTRIMAZOLE AND BETAMETHASONE DIPROPIONATE (Glenmark Pharmaceuticals Inc. USA), CLOTRIMAZOLE AND BETAMETHASONE DIPROPIONATE (NORTHSTAR RX LLC), CLOTRIMAZOLE AND BETAMETHASONE DIPROPIONATE (NuCare Pharmaceuticals), CLOTRIMAZOLE AND BETAMETHASONE DIPROPIONATE (Preferred Pharmaceuticals), CLOTRIMAZOLE AND BETAMETHASONE DIPROPIONATE (Proficient Rx LP), CLOTRIMAZOLE AND BETAMETHASONE DIPROPIONATE (Proficient Rx LP), CLOTRIMAZOLE AND BETAMETHASONE DIPROPIONATE (REMEDYREPACK), CLOTRIMAZOLE AND BETAMETHASONE DIPROPIONATE (REMEDYREPACK), CLOTRIMAZOLE AND BETAMETHASONE DIPROPIONATE (REMEDYREPACK), CLOTRIMAZOLE AND BETAMETHASONE DIPROPIONATE (Redpharm Drug), CLOTRIMAZOLE AND BETAMETHASONE DIPROPIONATE (Redpharm Drug), CLOTRIMAZOLE AND BETAMETHASONE DIPROPIONATE (Taro Pharmaceuticals U.S.A.), CLOTRIMAZOLE AND BETAMETHASONE DIPROPIONATE (Taro Pharmaceuticals U.S.A.), CLOTRIMAZOLE/BETAMETH (Direct_Rx)

## Classification
Anatomical Therapeutic Chemical (ATC) classification > D DERMATOLOGICALS > D01 ANTIFUNGALS FOR DERMATOLOGICAL USE > D01A ANTIFUNGALS FOR TOPICAL USE > D01AC Imidazole and triazole derivatives > D01AC20 Imidazoles/triazoles in combination with corticosteroids
Anatomical Therapeutic Chemical (ATC) classification > D DERMATOLOGICALS > D07 CORTICOSTEROIDS, DERMATOLOGICAL PREPARATIONS > D07C CORTICOSTEROIDS, COMBINATIONS WITH ANTIBIOTICS > D07CC Corticosteroids, potent, combinations with antibiotics > D07CC01 Betamethasone and antibiotics
USP drug classification > Dermatological Agents > Dermatological Agents, Other > Dermatological Agents, Combinations > Betamethasone Dipropionate/ Clotrimazole
Antimicrobials > Antifungals > Ergosterol biosynthesis inhibitor > Imidazole

## Comment
Treatment of symptomatic inflammatory (tinea)
ATC code: D01AC20 D07CC01
Product: D10300<US>

## Cross-references
PubChem: 163312331
